MNXR162933: DTDPglucose 4,6-dehydratase

Reaction: DTDP-4-oxo-6-deoxy-D-glucose (MNXM1091945) + H2O (WATER) = dTDP-alpha-D-glucose (MNXM1105949)
Not balanced or not checked.

The same reaction in each source database:
- BiGG TDPGDH_2 (DTDPglucose 4,6-dehydratase): H2O H2O + DTDP-4-oxo-6-deoxy-D-glucose = DTDPglucose
